POP7: innate immunity interactions
Curated in InnateDB. Organism: Homo sapiens.

- APP interacts with POP7 (physical association). protein array, PMID 21832049